A compound

Properties
  Formula: C29H30O14
  Exact mass: 602.1636
  Mol weight: 602.54

Name of this compound: Amaroswerin
KEGG compound C17519

Cross-references
  CAS: 21233-18-1
  PubChem: 96023864
  KNApSAcK: C00010798
  NIKKAJI: J16.195K
